EC 2.1.1.161: dimethylglycine N-methyltransferase

Reaction catalysed:
- N,N-dimethylglycine + S-adenosyl-L-methionine = glycine betaine + S-adenosyl-L-homocysteine + H(+)
Other names: DMT
Comments:
- This enzyme, from the marine cyanobacterium Synechococcus sp. strain WH8102, differs from EC 2.1.1.157 in that it cannot use sarcosine as an alternative substrate.
- Betaine is a 'compatible solute' that enables cyanobacteria to cope with osmotic stress by maintaining a positive cellular turgor.
Class: Transferases (EC 2.-.-.-) > Transferring one-carbon groups (EC 2.1.-.-) > Methyltransferases (EC 2.1.1.-)
Rhea reactions: N,N-dimethylglycine + S-adenosyl-L-methionine = glycine betaine + S-adenosyl-L-homocysteine + H(+) (RHEA:10072)
Pathways recorded on its proteins:
- Amine and polyamine biosynthesis; betaine biosynthesis via glycine pathway; betaine from glycine (1)

Swiss-Prot proteins (1 in 1 organisms):
- Parasynechococcus marenigrum (strain WH8102): bsmB (Q7U4Z9)
